MIC60 (SGD:S000001724)
Organism: Saccharomyces cerevisiae S288C
Type: Gene Ontology causal activity model

Annotated activities:
- MIC60 has lipid binding; part of membrane bending (part of cristae formation) [direct assay: PMID 28254827]
- MIC60 acts in cristae formation [mutant phenotype: PMID 19528297]
- MIC60 acts in protein import into mitochondrial intermembrane space [physical interaction: PMID 21944719]
Other statements:
- MIC60 (located in mitochondrial crista junction) [direct assay: PMID 22009199]
- MIC60 (located in mitochondrial crista) [direct assay: PMID 19528297]
- MIC60 (located in mitochondrial inner membrane) [direct assay: PMID 19528297]
- MIC60 (located in mitochondrion) [high throughput direct assay: PMID 16823961]
- MIC60 (part of MICOS complex) [direct assay: PMID 22009199]